MNXR151462: 2-hydroxymuconate semialdehyde:NAD+ 6-oxidoreductase

Reaction: NADH (MNXM10) + 2 H(+) (MNXM1) + (2E,4Z)-2-hydroxyhexa-2,4-dienedioate (MNXM730246) = (2E,4Z)-2-hydroxy-6-oxohexa-2,4-dienoate (MNXM726700) + NAD(+) (MNXM8) + H2O (WATER)
Mass and charge balanced.
Compounds:
- NADH (MNXM10; chebi:57945), C21H27N7O14P2, charge -2, SMILES NC(=O)C1=CN([C@@H]2O[C@H](COP(=O)([O-])OP(=O)([O-])OC[C@H]3O[C@@H](N4C=NC5=C4N=CN=C5N)[C@H](O)[C@@H]3O)[C@@H](O)[C@H]2O)C=CC1
- H(+) (MNXM1; mnx:PROTON), H, charge 1, SMILES [H+]
- (2E,4Z)-2-hydroxyhexa-2,4-dienedioate (MNXM730246; chebi:64016), C6H4O5, charge -2, SMILES O=C([O-])/C=C\C=C(\O)C(=O)[O-]
- (2E,4Z)-2-hydroxy-6-oxohexa-2,4-dienoate (MNXM726700; chebi:66943), C6H5O4, charge -1, SMILES O=C/C=C\C=C(\O)C(=O)[O-]
- NAD(+) (MNXM8; chebi:57540), C21H26N7O14P2, charge -1, SMILES NC(=O)C1=CC=C[N+]([C@@H]2O[C@H](COP(=O)([O-])OP(=O)([O-])OC[C@H]3O[C@@H](N4C=NC5=C4N=CN=C5N)[C@H](O)[C@@H]3O)[C@@H](O)[C@H]2O)=C1
- H2O (WATER; mnx:WATER), H2O, charge 0, SMILES [H]O[H]
EC numbers: 1.2.1.85 (2-hydroxymuconate-6-semialdehyde dehydrogenase)

The same reaction in each source database:
- KEGG R02762 (2-hydroxymuconate semialdehyde:NAD+ 6-oxidoreductase): 2-Hydroxymuconate semialdehyde + NAD+ + H2O <=> 2-Hydroxymuconate + NADH + H+
